Organism: Cereibacter sphaeroides (strain ATCC 17025 / ATH 2.4.3) (Rhodobacter sphaeroides)

Sub-pathway: sn-glycerol 3-phosphate from glycerol
Step 1 of 1: Glycerol kinase, gene glpK (Rsph17025_1200), UniProt A4WRT7, EC 2.7.1.30
  glycerol + ATP = sn-glycerol 3-phosphate + ADP + H(+) [RHEA:21644]
  Regulation: Inhibited by fructose 1,6-bisphosphate (FBP).
  Evidence for the pathway: by sequence model

Pathway: glycerol degradation via glycerol kinase pathway (polyol metabolism) in Cereibacter sphaeroides (strain ATCC 17025 / ATH 2.4.3) (Rhodobacter sphaeroides).
